Curated chemical-gene interactions, Comparative Toxicogenomics Database (part 4 of 14)
Organism: Homo sapiens

- [[Gasoline co-treated with Ethanol] results in increased abundance of [Particulate Matter co-treated with the compound]] which results in increased expression of CTSL mRNA (PMID 29432896)
- [[Gasoline co-treated with isobutyl alcohol] results in increased abundance of [Particulate Matter co-treated with the compound]] which results in increased expression of CUL1 mRNA (PMID 29432896)
- [[Gasoline co-treated with isobutyl alcohol] results in increased abundance of [Particulate Matter co-treated with the compound]] which results in decreased expression of CUTA mRNA (PMID 29432896)
- [[Gasoline co-treated with 1-Butanol] results in increased abundance of [Particulate Matter co-treated with the compound]] which results in decreased expression of CWC15 mRNA (PMID 29432896)
- [[Gasoline co-treated with isobutyl alcohol] results in increased abundance of [Particulate Matter co-treated with the compound]] which results in decreased expression of CWC15 mRNA (PMID 29432896)
- [Gasoline results in increased abundance of [Particulate Matter co-treated with the compound]] which results in decreased expression of CWC15 mRNA (PMID 29432896)
- [Industrial Waste results in increased abundance of the compound] which results in increased expression of CXCL10 protein (PMID 31352259)
- [[Gasoline co-treated with 1-Butanol] results in increased abundance of [Particulate Matter co-treated with the compound]] which results in increased expression of CXCL16 mRNA (PMID 29432896)
- [[Gasoline co-treated with 1-Butanol] results in increased abundance of [Particulate Matter co-treated with the compound]] which results in increased expression of CXCL8 mRNA (PMID 29432896)
- [[Gasoline co-treated with isobutyl alcohol] results in increased abundance of [Particulate Matter co-treated with the compound]] which results in increased expression of CXXC5 mRNA (PMID 29432896)
- [[Gasoline co-treated with 1-Butanol] results in increased abundance of [Particulate Matter co-treated with the compound]] which results in increased expression of CYB5R3 mRNA (PMID 29432896)
- [Gasoline results in increased abundance of [Particulate Matter co-treated with the compound]] which results in increased expression of CYB5R3 mRNA (PMID 29432896)
- [[Gasoline co-treated with 1-Butanol] results in increased abundance of [Particulate Matter co-treated with the compound]] which results in increased expression of CYBA mRNA (PMID 29432896)
- [[Gasoline co-treated with Ethanol] results in increased abundance of [Particulate Matter co-treated with the compound]] which results in increased expression of CYBA mRNA (PMID 29432896)
- [[Gasoline co-treated with isobutyl alcohol] results in increased abundance of [Particulate Matter co-treated with the compound]] which results in increased expression of CYBA mRNA (PMID 29432896)
- [Gasoline results in increased abundance of [Particulate Matter co-treated with the compound]] which results in increased expression of CYBA mRNA (PMID 29432896)
- [[Gasoline co-treated with 1-Butanol] results in increased abundance of [Particulate Matter co-treated with the compound]] which results in decreased expression of CYBRD1 mRNA (PMID 29432896)
- [[Gasoline co-treated with Ethanol] results in increased abundance of [Particulate Matter co-treated with the compound]] which results in decreased expression of CYBRD1 mRNA (PMID 29432896)
- [Gasoline results in increased abundance of [Particulate Matter co-treated with the compound]] which results in decreased expression of CYBRD1 mRNA (PMID 29432896)
- [[Gasoline co-treated with 1-Butanol] results in increased abundance of [Particulate Matter co-treated with the compound]] which results in increased expression of CYGB mRNA (PMID 29432896)
- [[Gasoline co-treated with Ethanol] results in increased abundance of [Particulate Matter co-treated with the compound]] which results in increased expression of CYGB mRNA (PMID 29432896)
- [[Gasoline co-treated with isobutyl alcohol] results in increased abundance of [Particulate Matter co-treated with the compound]] which results in increased expression of CYGB mRNA (PMID 29432896)
- [Gasoline results in increased abundance of [Particulate Matter co-treated with the compound]] which results in increased expression of CYGB mRNA (PMID 29432896)
- [the compound co-treated with Polychlorinated Biphenyls co-treated with Hydrocarbons, Chlorinated co-treated with Dibenzofurans, Polychlorinated] results in increased expression of CYP11B2 mRNA (PMID 16650473)
- [the compound co-treated with Polychlorinated Biphenyls co-treated with Hydrocarbons, Chlorinated co-treated with Dibenzofurans, Polychlorinated] results in increased activity of CYP1A protein (PMID 16650473)
- CYP1A1 protein affects the metabolism of the compound (PMID 15801491)
- CYP1A1 protein polymorphism affects the susceptibility to the compound (PMID 23816456)
- CYP1A1 protein polymorphism results in increased metabolism of the compound (PMID 15917149)
- [[Gasoline co-treated with 1-Butanol] results in increased abundance of [Particulate Matter co-treated with the compound]] which results in increased expression of CYP1A1 mRNA (PMID 29432896)
- [[Gasoline co-treated with Ethanol] results in increased abundance of [Particulate Matter co-treated with the compound]] which results in increased expression of CYP1A1 mRNA (PMID 29432896)
- [[Gasoline co-treated with isobutyl alcohol] results in increased abundance of [Particulate Matter co-treated with the compound]] which results in increased expression of CYP1A1 mRNA (PMID 29432896)
- [Gasoline results in increased abundance of [Particulate Matter co-treated with the compound]] which results in increased expression of CYP1A1 mRNA (PMID 29432896)
- NFKB2 protein affects the reaction [the compound results in decreased expression of CYP1A1 protein] (PMID 30980910)
- CYP1B1 protein affects the metabolism of the compound (PMID 15122594)
- [[Gasoline co-treated with 1-Butanol] results in increased abundance of [Particulate Matter co-treated with the compound]] which results in increased expression of CYP1B1 mRNA (PMID 29432896)
- [[Gasoline co-treated with Ethanol] results in increased abundance of [Particulate Matter co-treated with the compound]] which results in increased expression of CYP1B1 mRNA (PMID 29432896)
- [Gasoline results in increased abundance of [Particulate Matter co-treated with the compound]] which results in increased expression of CYP1B1 mRNA (PMID 29432896)
- [the compound co-treated with Polychlorinated Biphenyls co-treated with Hydrocarbons, Chlorinated co-treated with Dibenzofurans, Polychlorinated] results in decreased expression of CYP21A2 mRNA (PMID 16650473)
- [[Gasoline co-treated with 1-Butanol] results in increased abundance of [Particulate Matter co-treated with the compound]] which results in decreased expression of CYP4X1 mRNA (PMID 29432896)
- [[Gasoline co-treated with Ethanol] results in increased abundance of [Particulate Matter co-treated with the compound]] which results in decreased expression of CYP4X1 mRNA (PMID 29432896)
- [[Gasoline co-treated with isobutyl alcohol] results in increased abundance of [Particulate Matter co-treated with the compound]] which results in decreased expression of CYP4X1 mRNA (PMID 29432896)
- [Gasoline results in increased abundance of [Particulate Matter co-treated with the compound]] which results in decreased expression of CYP4X1 mRNA (PMID 29432896)
- [[Gasoline co-treated with 1-Butanol] results in increased abundance of [Particulate Matter co-treated with the compound]] which results in increased expression of CYSRT1 mRNA (PMID 29432896)
- [[Gasoline co-treated with Ethanol] results in increased abundance of [Particulate Matter co-treated with the compound]] which results in increased expression of CYSRT1 mRNA (PMID 29432896)
- [[Gasoline co-treated with isobutyl alcohol] results in increased abundance of [Particulate Matter co-treated with the compound]] which results in increased expression of CYSRT1 mRNA (PMID 29432896)
- [Gasoline results in increased abundance of [Particulate Matter co-treated with the compound]] which results in increased expression of CYSRT1 mRNA (PMID 29432896)
- [Gasoline results in increased abundance of [Particulate Matter co-treated with the compound]] which results in decreased expression of D2HGDH mRNA (PMID 29432896)
- [[Gasoline co-treated with Ethanol] results in increased abundance of [Particulate Matter co-treated with the compound]] which results in increased expression of DAG1 mRNA (PMID 29432896)
- [[Gasoline co-treated with 1-Butanol] results in increased abundance of [Particulate Matter co-treated with the compound]] which results in increased expression of DAPK3 mRNA (PMID 29432896)
- [[Gasoline co-treated with Ethanol] results in increased abundance of [Particulate Matter co-treated with the compound]] which results in increased expression of DAPK3 mRNA (PMID 29432896)
- [[Gasoline co-treated with isobutyl alcohol] results in increased abundance of [Particulate Matter co-treated with the compound]] which results in increased expression of DAPK3 mRNA (PMID 29432896)
- [[Gasoline co-treated with 1-Butanol] results in increased abundance of [Particulate Matter co-treated with the compound]] which results in decreased expression of DBI mRNA (PMID 29432896)
- [[Gasoline co-treated with isobutyl alcohol] results in increased abundance of [Particulate Matter co-treated with the compound]] which results in decreased expression of DBI mRNA (PMID 29432896)
- [Gasoline results in increased abundance of [Particulate Matter co-treated with the compound]] which results in decreased expression of DBI mRNA (PMID 29432896)
- [[Gasoline co-treated with isobutyl alcohol] results in increased abundance of [Particulate Matter co-treated with the compound]] which results in decreased expression of DBT mRNA (PMID 29432896)
- [[Gasoline co-treated with isobutyl alcohol] results in increased abundance of [Particulate Matter co-treated with the compound]] which results in increased expression of DCAF15 mRNA (PMID 29432896)
- [[Gasoline co-treated with 1-Butanol] results in increased abundance of [Particulate Matter co-treated with the compound]] which results in decreased expression of DCBLD2 mRNA (PMID 29432896)
- [[Gasoline co-treated with Ethanol] results in increased abundance of [Particulate Matter co-treated with the compound]] which results in decreased expression of DCBLD2 mRNA (PMID 29432896)
- [[Gasoline co-treated with isobutyl alcohol] results in increased abundance of [Particulate Matter co-treated with the compound]] which results in decreased expression of DCBLD2 mRNA (PMID 29432896)
- [Gasoline results in increased abundance of [Particulate Matter co-treated with the compound]] which results in decreased expression of DCBLD2 mRNA (PMID 29432896)
- [[Gasoline co-treated with isobutyl alcohol] results in increased abundance of [Particulate Matter co-treated with the compound]] which results in decreased expression of DCP2 mRNA (PMID 29432896)
- [[Gasoline co-treated with isobutyl alcohol] results in increased abundance of [Particulate Matter co-treated with the compound]] which results in decreased expression of DCTN5 mRNA (PMID 29432896)
- [[Gasoline co-treated with 1-Butanol] results in increased abundance of [Particulate Matter co-treated with the compound]] which results in increased expression of DDAH1 mRNA (PMID 29432896)
- [[Gasoline co-treated with Ethanol] results in increased abundance of [Particulate Matter co-treated with the compound]] which results in increased expression of DDIT3 mRNA (PMID 29432896)
- [Gasoline results in increased abundance of [Particulate Matter co-treated with the compound]] which results in increased expression of DDIT3 mRNA (PMID 29432896)
- [[Gasoline co-treated with Ethanol] results in increased abundance of [Particulate Matter co-treated with the compound]] which results in decreased expression of DDIT4 mRNA (PMID 29432896)
- [[Gasoline co-treated with isobutyl alcohol] results in increased abundance of [Particulate Matter co-treated with the compound]] which results in decreased expression of DDIT4 mRNA (PMID 29432896)
- [Gasoline results in increased abundance of [Particulate Matter co-treated with the compound]] which results in decreased expression of DDIT4 mRNA (PMID 29432896)
- [[Gasoline co-treated with 1-Butanol] results in increased abundance of [Particulate Matter co-treated with the compound]] which results in increased expression of DDR1 mRNA (PMID 29432896)
- [[Gasoline co-treated with isobutyl alcohol] results in increased abundance of [Particulate Matter co-treated with the compound]] which results in increased expression of DDR1 mRNA (PMID 29432896)
- [Gasoline results in increased abundance of [Particulate Matter co-treated with the compound]] which results in increased expression of DDR1 mRNA (PMID 29432896)
- [[Gasoline co-treated with Ethanol] results in increased abundance of [Particulate Matter co-treated with the compound]] which results in increased expression of DDX41 mRNA (PMID 29432896)
- [[Gasoline co-treated with isobutyl alcohol] results in increased abundance of [Particulate Matter co-treated with the compound]] which results in decreased expression of DECR2 mRNA (PMID 29432896)
- [[Gasoline co-treated with isobutyl alcohol] results in increased abundance of [Particulate Matter co-treated with the compound]] which results in decreased expression of DENND1A mRNA (PMID 29432896)
- [[Gasoline co-treated with Ethanol] results in increased abundance of [Particulate Matter co-treated with the compound]] which results in decreased expression of DEPDC1B mRNA (PMID 29432896)
- [[Gasoline co-treated with 1-Butanol] results in increased abundance of [Particulate Matter co-treated with the compound]] which results in decreased expression of DGCR6 mRNA (PMID 29432896)
- [[Gasoline co-treated with 1-Butanol] results in increased abundance of [Particulate Matter co-treated with the compound]] which affects the expression of DKK1 mRNA (PMID 29432896)
- [[Gasoline co-treated with Ethanol] results in increased abundance of [Particulate Matter co-treated with the compound]] which results in decreased expression of DKK1 mRNA (PMID 29432896)
- [[Gasoline co-treated with isobutyl alcohol] results in increased abundance of [Particulate Matter co-treated with the compound]] which results in increased expression of DKK1 mRNA (PMID 29432896)
- [Gasoline results in increased abundance of [Particulate Matter co-treated with the compound]] which results in decreased expression of DKK1 mRNA (PMID 29432896)
- [[Gasoline co-treated with 1-Butanol] results in increased abundance of [Particulate Matter co-treated with the compound]] which results in decreased expression of DLEU1 mRNA (PMID 29432896)
- [[Gasoline co-treated with Ethanol] results in increased abundance of [Particulate Matter co-treated with the compound]] which results in decreased expression of DLEU1 mRNA (PMID 29432896)
- [[Gasoline co-treated with isobutyl alcohol] results in increased abundance of [Particulate Matter co-treated with the compound]] which results in decreased expression of DLEU1 mRNA (PMID 29432896)
- [Gasoline results in increased abundance of [Particulate Matter co-treated with the compound]] which results in decreased expression of DLEU1 mRNA (PMID 29432896)
- [[Gasoline co-treated with Ethanol] results in increased abundance of [Particulate Matter co-treated with the compound]] which results in decreased expression of DLGAP5 mRNA (PMID 29432896)
- [Gasoline results in increased abundance of [Particulate Matter co-treated with the compound]] which results in increased expression of DLK2 mRNA (PMID 29432896)
- [[Gasoline co-treated with 1-Butanol] results in increased abundance of [Particulate Matter co-treated with the compound]] which results in increased expression of DLL1 mRNA (PMID 29432896)
- [[Gasoline co-treated with Ethanol] results in increased abundance of [Particulate Matter co-treated with the compound]] which results in increased expression of DLL1 mRNA (PMID 29432896)
- [Gasoline results in increased abundance of [Particulate Matter co-treated with the compound]] which results in increased expression of DLL1 mRNA (PMID 29432896)
- [[Gasoline co-treated with isobutyl alcohol] results in increased abundance of [Particulate Matter co-treated with the compound]] which results in decreased expression of DNAAF10 mRNA (PMID 29432896)
- [[Gasoline co-treated with isobutyl alcohol] results in increased abundance of [Particulate Matter co-treated with the compound]] which results in decreased expression of DNAJA1 mRNA (PMID 29432896)
- [Gasoline results in increased abundance of [Particulate Matter co-treated with the compound]] which results in decreased expression of DNAJA1 mRNA (PMID 29432896)
- [[Gasoline co-treated with isobutyl alcohol] results in increased abundance of [Particulate Matter co-treated with the compound]] which results in decreased expression of DNAJB6 mRNA (PMID 29432896)
- [[Gasoline co-treated with isobutyl alcohol] results in increased abundance of [Particulate Matter co-treated with the compound]] which results in decreased expression of DNASE1L1 mRNA (PMID 29432896)
- [Gasoline results in increased abundance of [Particulate Matter co-treated with the compound]] which results in increased expression of DNPH1 mRNA (PMID 29432896)
- [[Gasoline co-treated with Ethanol] results in increased abundance of [Particulate Matter co-treated with the compound]] which results in decreased expression of DPAGT1 mRNA (PMID 29432896)
- [[Gasoline co-treated with Ethanol] results in increased abundance of [Particulate Matter co-treated with the compound]] which results in decreased expression of DPYSL2 mRNA (PMID 29432896)
- [Gasoline results in increased abundance of [Particulate Matter co-treated with the compound]] which results in decreased expression of DPYSL2 mRNA (PMID 29432896)
- [[Gasoline co-treated with 1-Butanol] results in increased abundance of [Particulate Matter co-treated with the compound]] which results in increased expression of DRAP1 mRNA (PMID 29432896)
- [[Gasoline co-treated with 1-Butanol] results in increased abundance of [Particulate Matter co-treated with the compound]] which results in increased expression of DSC3 mRNA (PMID 29432896)
- [Gasoline results in increased abundance of [Particulate Matter co-treated with the compound]] which results in increased expression of DSC3 mRNA (PMID 29432896)
- [[Gasoline co-treated with 1-Butanol] results in increased abundance of [Particulate Matter co-treated with the compound]] which results in increased expression of DSG2 mRNA (PMID 29432896)
- [[Gasoline co-treated with 1-Butanol] results in increased abundance of [Particulate Matter co-treated with the compound]] which results in increased expression of DSG3 mRNA (PMID 29432896)
- [Gasoline results in increased abundance of [Particulate Matter co-treated with the compound]] which results in increased expression of DSG3 mRNA (PMID 29432896)
- [[Gasoline co-treated with Ethanol] results in increased abundance of [Particulate Matter co-treated with the compound]] which results in increased expression of DSP mRNA (PMID 29432896)
- [Gasoline results in increased abundance of [Particulate Matter co-treated with the compound]] which results in increased expression of DSP mRNA (PMID 29432896)
- [[Gasoline co-treated with 1-Butanol] results in increased abundance of [Particulate Matter co-treated with the compound]] which results in decreased expression of DTWD2 mRNA (PMID 29432896)
- [[Gasoline co-treated with 1-Butanol] results in increased abundance of [Particulate Matter co-treated with the compound]] which results in increased expression of DUS1L mRNA (PMID 29432896)
- [Gasoline results in increased abundance of [Particulate Matter co-treated with the compound]] which results in increased expression of DUSP19 mRNA (PMID 29432896)
- [[Gasoline co-treated with 1-Butanol] results in increased abundance of [Particulate Matter co-treated with the compound]] which results in increased expression of DUSP5 mRNA (PMID 29432896)
- [[Gasoline co-treated with 1-Butanol] results in increased abundance of [Particulate Matter co-treated with the compound]] which results in decreased expression of DUT mRNA (PMID 29432896)
- [[Gasoline co-treated with Ethanol] results in increased abundance of [Particulate Matter co-treated with the compound]] which results in increased expression of DYNC2I2 mRNA (PMID 29432896)
- [[Gasoline co-treated with 1-Butanol] results in increased abundance of [Particulate Matter co-treated with the compound]] which results in decreased expression of E2F2 mRNA (PMID 29432896)
- [[Gasoline co-treated with Ethanol] results in increased abundance of [Particulate Matter co-treated with the compound]] which results in decreased expression of E2F2 mRNA (PMID 29432896)
- [Gasoline results in increased abundance of [Particulate Matter co-treated with the compound]] which results in decreased expression of E2F2 mRNA (PMID 29432896)
- [[Gasoline co-treated with isobutyl alcohol] results in increased abundance of [Particulate Matter co-treated with the compound]] which results in decreased expression of EBP mRNA (PMID 29432896)
- [Gasoline results in increased abundance of [Particulate Matter co-treated with the compound]] which results in decreased expression of EBP mRNA (PMID 29432896)
- [[Gasoline co-treated with Ethanol] results in increased abundance of [Particulate Matter co-treated with the compound]] which results in increased expression of ECH1 mRNA (PMID 29432896)
- [[Gasoline co-treated with 1-Butanol] results in increased abundance of [Particulate Matter co-treated with the compound]] which results in decreased expression of EEF1A1P11 mRNA (PMID 29432896)
- [Gasoline results in increased abundance of [Particulate Matter co-treated with the compound]] which results in decreased expression of EEF1A1P11 mRNA (PMID 29432896)
- [Gasoline results in increased abundance of [Particulate Matter co-treated with the compound]] which results in decreased expression of EEF1A1P22 mRNA (PMID 29432896)
- [[Gasoline co-treated with Ethanol] results in increased abundance of [Particulate Matter co-treated with the compound]] which results in decreased expression of EEF1AKMT3 mRNA (PMID 29432896)
- [[Gasoline co-treated with isobutyl alcohol] results in increased abundance of [Particulate Matter co-treated with the compound]] which results in increased expression of EEF1D mRNA (PMID 29432896)
- [[Gasoline co-treated with 1-Butanol] results in increased abundance of [Particulate Matter co-treated with the compound]] which results in decreased expression of EFEMP1 mRNA (PMID 29432896)
- [[Gasoline co-treated with Ethanol] results in increased abundance of [Particulate Matter co-treated with the compound]] which results in decreased expression of EFEMP1 mRNA (PMID 29432896)
- [Gasoline results in increased abundance of [Particulate Matter co-treated with the compound]] which results in decreased expression of EFEMP1 mRNA (PMID 29432896)
- [[Gasoline co-treated with 1-Butanol] results in increased abundance of [Particulate Matter co-treated with the compound]] which results in increased expression of EFHD2 mRNA (PMID 29432896)
- [Gasoline results in increased abundance of [Particulate Matter co-treated with the compound]] which results in increased expression of EFHD2 mRNA (PMID 29432896)
- [[Gasoline co-treated with isobutyl alcohol] results in increased abundance of [Particulate Matter co-treated with the compound]] which results in increased expression of EFNB1 mRNA (PMID 29432896)
- [[Gasoline co-treated with isobutyl alcohol] results in increased abundance of [Particulate Matter co-treated with the compound]] which results in decreased expression of EFNB2 mRNA (PMID 29432896)
- [[Gasoline co-treated with 1-Butanol] results in increased abundance of [Particulate Matter co-treated with the compound]] which results in increased expression of EGR1 mRNA (PMID 29432896)
- [[Gasoline co-treated with Ethanol] results in increased abundance of [Particulate Matter co-treated with the compound]] which results in increased expression of EGR1 mRNA (PMID 29432896)
- [[Gasoline co-treated with isobutyl alcohol] results in increased abundance of [Particulate Matter co-treated with the compound]] which results in increased expression of EGR1 mRNA (PMID 29432896)
- [Gasoline results in increased abundance of [Particulate Matter co-treated with the compound]] which results in increased expression of EGR1 mRNA (PMID 29432896)
- [Gasoline results in increased abundance of [Particulate Matter co-treated with the compound]] which results in increased expression of EHBP1L1 mRNA (PMID 29432896)
- [[Gasoline co-treated with Ethanol] results in increased abundance of [Particulate Matter co-treated with the compound]] which results in increased expression of EHD2 mRNA (PMID 29432896)
- [[Gasoline co-treated with 1-Butanol] results in increased abundance of [Particulate Matter co-treated with the compound]] which results in increased expression of EIF1 mRNA (PMID 29432896)
- [[Gasoline co-treated with Ethanol] results in increased abundance of [Particulate Matter co-treated with the compound]] which results in increased expression of EIF1 mRNA (PMID 29432896)
- [Gasoline results in increased abundance of [Particulate Matter co-treated with the compound]] which results in increased expression of EIF1 mRNA (PMID 29432896)
- [[Gasoline co-treated with Ethanol] results in increased abundance of [Particulate Matter co-treated with the compound]] which results in decreased expression of EIF2B2 mRNA (PMID 29432896)
- [[Gasoline co-treated with 1-Butanol] results in increased abundance of [Particulate Matter co-treated with the compound]] which results in increased expression of EIF3D mRNA (PMID 29432896)
- [[Gasoline co-treated with 1-Butanol] results in increased abundance of [Particulate Matter co-treated with the compound]] which results in increased expression of EIF6 mRNA (PMID 29432896)
- [[Gasoline co-treated with Ethanol] results in increased abundance of [Particulate Matter co-treated with the compound]] which results in increased expression of EIF6 mRNA (PMID 29432896)
- [[Gasoline co-treated with Ethanol] results in increased abundance of [Particulate Matter co-treated with the compound]] which results in increased expression of ELF3 mRNA (PMID 29432896)
- [[Gasoline co-treated with 1-Butanol] results in increased abundance of [Particulate Matter co-treated with the compound]] which results in increased expression of ELL2 mRNA (PMID 29432896)
- [[Gasoline co-treated with 1-Butanol] results in increased abundance of [Particulate Matter co-treated with the compound]] which results in increased expression of ELMO3 mRNA (PMID 29432896)
- [[Gasoline co-treated with Ethanol] results in increased abundance of [Particulate Matter co-treated with the compound]] which results in increased expression of ELMO3 mRNA (PMID 29432896)
- [[Gasoline co-treated with 1-Butanol] results in increased abundance of [Particulate Matter co-treated with the compound]] which results in decreased expression of ELOVL6 mRNA (PMID 29432896)
- [[Gasoline co-treated with Ethanol] results in increased abundance of [Particulate Matter co-treated with the compound]] which results in decreased expression of ELOVL6 mRNA (PMID 29432896)
- [[Gasoline co-treated with isobutyl alcohol] results in increased abundance of [Particulate Matter co-treated with the compound]] which results in decreased expression of ELOVL6 mRNA (PMID 29432896)
- [Gasoline results in increased abundance of [Particulate Matter co-treated with the compound]] which results in decreased expression of ELOVL6 mRNA (PMID 29432896)
- [[Gasoline co-treated with Ethanol] results in increased abundance of [Particulate Matter co-treated with the compound]] which results in increased expression of ELP6 mRNA (PMID 29432896)
- [[Gasoline co-treated with isobutyl alcohol] results in increased abundance of [Particulate Matter co-treated with the compound]] which results in decreased expression of ELP6 mRNA (PMID 29432896)
- [[Gasoline co-treated with 1-Butanol] results in increased abundance of [Particulate Matter co-treated with the compound]] which results in increased expression of EPAS1 mRNA (PMID 29432896)
- [[Gasoline co-treated with Ethanol] results in increased abundance of [Particulate Matter co-treated with the compound]] which results in increased expression of EPAS1 mRNA (PMID 29432896)

Compound: Polycyclic Aromatic Hydrocarbons (MeSH D011084)
